Pathway figure: IL-32-PAR2 axis is an innate immunity sensor providing alternative signaling for LPS-TRIF axis
Paper: IL-32-PAR2 axis is an innate immunity sensor providing alternative signaling for LPS-TRIF axis. Masanori Nakayama, et al. Sci Rep. 2013;3:2960. PMC3797434, Figure 7
Automatic matches of the figure's words to Homo sapiens gene names (unchecked): IL32, MYD88, IRAK4, TRAF6, TBK1, IRF3, IRF7

Caption: Once LPS from Gram-negative bacteria is recognized by TLR4, the TLR4-MyD88 pathway is triggered, and early-phase TNFα expression is initiated through the activation of NF-κB and MAPKs. Activation of PKCε results in activation of TRAM-TRIF, which is responsible for late-phase TNFα and type I interferon (i.e., IFN-α/β) expression. Concurrently, IL-32γ binds to PR3 and activates PAR2. PAR2-Ras and -TRIF pathways potentially induce TNFα expression, and the latter pathway in particular induces type I interferon expression via IRF3/7. At that time, TAG is synthesized to terminate TLR4-TRIF signaling, with TRIF preferentially recruited to PAR2 instead. Following LPS-induced TNFα expression mainly through TLR4, LPS-induced IL-32γ-PAR2 signaling gradually increases type I interferon expression, which potentially translates innate to adaptive immunity, or ceases a series of LPS-induced acute inflammation.
